Retina layer formation enabled by gfap Drer
Organism: Danio rerio
Type: Gene Ontology causal activity model
Gene products: gfap

Activities:
1. activity of gfap [mutant phenotype: PMID 39471354]
   is causally upstream of or within retina layer formation [mutant phenotype: PMID 39471354]